Rac1: innate immunity interactions
Curated in InnateDB. Organism: Mus musculus.

Eed interacts with Rac1 (physical association). coimmunoprecipitation, stem cell, embryo, PMID 24457600; affinity chromatography technology, PMID 24457600
Iqgap1 interacts with Rac1 (physical association). anti bait coimmunoprecipitation, insulin secreting cell, insulinoma cell, PMID 19079338
MYD88 physically interacts with Rac1 (physical interaction). anti tag coimmunoprecipitation, T cell, T-cell lymphoma cell, PMID 11416133
Map3k1 physically interacts with Rac1 (physical interaction). gst pull down, fibroblast, kidney, PMID 9305638
Map3k4 physically interacts with Rac1 (physical interaction). gst pull down, fibroblast, kidney, PMID 9305638
Nos2 interacts with Rac1 (physical association; Nos2 dna). pull down, macrophage, ascites, PMID 11457725
Pak1 interacts with Rac1 (physical association). affinity chromatography technology, PMID 16368433; affinity chromatography technology, PMID 14580336; affinity chromatography technology, PMID 15673687; pull down, dendritic cell, bone marrow-derived dendritic cell, PMID 25972472
Pak2 physically interacts with Rac1 (physical interaction). pull down, macrophage, bone marrow, PMID 15292195
Pik3r1 interacts with Rac1 (physical association). coimmunoprecipitation, macrophage, ascites, PMID 19118901
Tlr2 interacts with Rac1 (physical association). coimmunoprecipitation, macrophage, ascites, PMID 19118901